SERPINH1: pathway-derived functional interactions
Reactome functional interaction network. Organism: Homo sapiens.

SERPINH1 is acted on by [catalysis] CRTAP, P3H1, PPIB.
SERPINH1 is functionally linked, without direction, to [same complex, shared input] COL10A1, COL11A1, COL11A2, COL12A1, COL13A1, COL14A1, COL15A1, COL16A1, COL17A1, COL18A1, COL19A1, COL1A1, COL1A2, COL20A1, COL21A1, COL22A1, COL23A1, COL24A1, COL25A1, COL26A1, COL27A1, COL28A1, COL2A1, COL3A1, COL4A1, COL4A2, COL4A3, COL4A4, COL4A5, COL4A6, COL5A1, COL5A2, COL5A3, COL6A1, COL6A2, COL6A3, COL7A1, COL8A1, COL8A2, COL9A1, COL9A2, COL9A3.